MNXR198099: reaction in the MetaNetX namespace

Reaction: a proteinogenic amino acid + N-terminal L-alpha-amino-acid residue = an aminopeptidase substrate + H2O
Not balanced or not checked.
Compounds:
- a proteinogenic amino acid (MNXM1075; metacycM:Amino-Acids-20), C2H4NO2*, charge 0, SMILES [*][C@H]([NH3+])C(=O)[O-]
- N-terminal L-alpha-amino-acid residue (MNXM729029; chebi:78597), C2H4NO*2, charge 1, SMILES [*]C(=O)[C@H]([*])[NH3+]
- an aminopeptidase substrate (MNXM743789; metacycM:Aminopeptidase-Substrates), C4H6N2O2*3, charge 1, SMILES [*]C(=O)[C@H]([*])NC(=O)[C@H]([*])[NH3+]
- H2O (WATER; mnx:WATER), H2O, charge 0, SMILES [H]O[H]
EC numbers: 3.4.11

The same reaction in each source database:
- MetaCyc RXN0-5052: an aminopeptidase substrate + H2O => a proteinogenic amino acid + a peptide
